microRNA: mmu-miR-3076-3p
Species: Mus musculus
Database: miRTarBase
Content: experimentally tested microRNA to target interactions; genes are those of the organism named

Weak evidence from HITS-CLIP, PMID 21258322 (8):
- Gucy2f (guanylate cyclase 2f)
- Svopl (SV2 related protein homolog (rat)-like)
- Cpne3 (copine III)
- Lmo7 (LIM domain only 7)
- Slc52a2 (solute carrier protein 52, member 2)
- Ctsa (cathepsin A)
- Zfp365 (zinc finger protein 365)
- Golga2 (golgin A2)

Weak evidence from HITS-CLIP, PMID 23142080 (1):
Rdh1

Weak evidence from HITS-CLIP, PMID 23597149 (1):
Slc2a10

Weak evidence from HITS-CLIP, PMID 25083871 (1):
Brd8
